Reaction: FMNH2 + NADP(+) = FMN + 2 H(+) + NADPH
Mass and charge balanced.

The same reaction in each source database:
- MetaCyc: FMNH2 + NADP+ <= FMN + NADPH + 2 H+
- Rhea: FMNH2 + NADP(+) = FMN + NADPH + 2 H(+)

Names: FMN reductase (NADPH); FMN reductase [NAD(P)H]
EC numbers: 1.5.1.38 (FMN reductase (NADPH)); 1.5.1.39 (FMN reductase [NAD(P)H])
Source identifiers: MetaCyc RXN-12444, Rhea 21624
MetaNetX MNXR198819
